Organism: Oryza sativa

Steps (the source gives no order; links and order are inferred where one step's product is used by another), forming a cycle whose starting point here is arbitrary:

Step 1: Auxin influx transport (plasma membrane)
Any one or more AUX proteins encoded by one or more genes can be present in a given cell. They are differentially localized on the plama memebrane sides opposite to the PIN proteins to mediate polar transports. AUX proteins mediate the import of auxin into the cell cytoplasm. The indole-3-acetate influx transport via AUX proteins is coupled with H+ symport.
Reaction: IAA(-) [periplasmic space] => IAA(-) [cytosol]
Enzyme or catalyst: YSL15 [plasma membrane], iron-nicotianamine transmembrane transporter activity
Where:
  IAA(-) = indole-3-acetate
Leads to: step 2

Step 2: Auxin efflux transport (plasma membrane)
Any one or more PIN proteins encoded by one or more genes can be present in a given cell. They are differentially localized on the plama memebrane sides opposite to the PIN proteins to mediate polar transports. The PIN proteins mediate the export of auxin from the cell cytoplasm to the neighboring cell.
Reaction: IAA(-) [cytosol] => IAA(-) [periplasmic space]
Enzyme or catalyst: (PIN) Auxin efflux transporter [plasma membrane], auxin efflux transmembrane transporter activity
Where:
  (PIN) Auxin efflux transporter = any of PIN10a (Os01g0643300), OS11G0122800, PIN10b (Os05g0576900), PIN1a (Os06g0232300), PIN1b (Os02g0743400), PIN1c (Os11g0137000), PIN1d, PIN2, PIN5b (Os08g0529000), PIN5c (Os09g0505400), PIN8, PIN9 (Os01g0802700)
Leads to: step 1, step 3

Step 3: indole-3-acetate + H+ --> IAA (periplasm)
This reaction occurrs under pH 5.0 in the extracellular space.
Reaction: IAA(-) => IAA
Takes place in: periplasmic space
Where:
  IAA = indole-3-acetic acid
Leads to: step 4

Step 4: Direct IAA import (plasma membrane)
Reaction: IAA [periplasmic space] => IAA [cytosol]
Leads to: step 5, step 6

Step 5: Direct IAA export (plasma membrane)
Reaction: IAA [cytosol] => IAA [periplasmic space]
Leads to: step 4

Step 6: IAA -> indole-3-acetate + H+ (cytosol)
This reaction occurrs under pH 7.0 in the cytosol.
Reaction: IAA => IAA(-)
Takes place in: cytosol
Leads to: step 2

Step 7: ATPase mediated H+ transport (plasma membrane)
Reaction: ATP => Pi + ADP
Takes place in: cytosol
Enzyme or catalyst: H+ ATPase, P-type proton-exporting transporter activity (EC 7.1.2.1)

Participating genes (13): OS11G0122800, Os01g0643300, Os01g0802700, Os02g0743400, Os05g0576900, Os06g0232300, Os08g0529000, Os09g0505400, Os11g0137000, PIN1D, PIN2, PIN8, YSL15

Name of the pathway: Polar auxin transport
Plant Reactome R-OSA-8858053; GO: auxin polar transport (GO:0009926)

Parent pathway: Root gravitropism; Auxin transport

Polar auxin transport pathway of rice. Even though we have shown a representative diagram of influx and efflux proteins on different but adjacent cells, the auxin influx and efflux transport proteins when present in the same cell, are often located in the plasma membrane of cell's opposite side or on the sides (left/right). All the different paralogs of influx and efflux proteins may not be present in the same cell. Often their expression and localization is tissue, cell, organ and development stage specific. This helps in directing the flow of auxin towards 'auxin maxima' sites in plant organs and cells as needed. In some cases auxin can permeate through the plasma membrane. (Source: http://www.wikipathways.org/index.php/Pathway:WP2940)
PMID: 16085936, 25888593, 21631728, 19825657, 25311360, 21777365, 22882529, 25177324